Curated chemical-gene interactions, Comparative Toxicogenomics Database
Organism: Rattus norvegicus

Interactions in context:
- the compound inhibits the reaction [Streptozocin results in decreased activity of CAT protein] (PMID 23716880)

Effects on cell and tissue processes:
- the compound inhibits the reaction [Streptozocin results in decreased glutathione derivative biosynthetic process], in Erythrocytes (PMID 23716880)
- the compound inhibits the reaction [Streptozocin affects glutathione metabolic process], in Plasma (PMID 23716880)
- the compound inhibits the reaction [Streptozocin affects glutathione metabolic process], in Erythrocytes (PMID 23716880)
- the compound inhibits the reaction [[Streptozocin affects glutathione metabolic process] which results in decreased abundance of Glutathione], in Plasma (PMID 23716880)
- the compound inhibits the reaction [[Streptozocin affects glutathione metabolic process] which results in decreased abundance of Glutathione], in Erythrocytes (PMID 23716880)
- the compound inhibits the reaction [Streptozocin affects L-ascorbic acid metabolic process], in Plasma (PMID 23716880)
- the compound inhibits the reaction [[Streptozocin affects L-ascorbic acid metabolic process] which results in decreased abundance of Ascorbic Acid], in Plasma (PMID 23716880)
- the compound inhibits the reaction [Streptozocin results in decreased magnesium ion transmembrane transport], in Erythrocytes, Membranes (PMID 23716880)
- the compound inhibits the reaction [Streptozocin results in decreased positive regulation of ATPase-coupled calcium transmembrane transporter activity], in Erythrocytes, Membranes (PMID 23716880)
- the compound inhibits the reaction [Streptozocin results in decreased positive regulation of glutathione peroxidase activity], in Erythrocytes (PMID 23716880)
- the compound inhibits the reaction [Streptozocin results in decreased positive regulation of P-type sodium:potassium-exchanging transporter activity], in Erythrocytes, Membranes (PMID 23716880)
- the compound inhibits the reaction [Streptozocin results in decreased positive regulation of superoxide dismutase activity], in Erythrocytes (PMID 23716880)
- the compound inhibits the reaction [Streptozocin affects vitamin E metabolic process], in Plasma (PMID 23716880)
- the compound inhibits the reaction [[Streptozocin affects vitamin E metabolic process] which results in increased abundance of Vitamin E], in Plasma (PMID 23716880)

Compound: 2-hydroxy-4-methoxy benzoic acid (MeSH C112536)
